Novosphingobium aromaticivorans infection
KEGG disease H01165
Category: Bacterial infectious disease

Novosphingobium aromaticivorans is a gram-negative aerobic bacterium that is well known for its ability to degrade phenolic structures. N. aromaticivorans has been reported to trigger the development of primary biliary cirrhosis because it expresses proteins that have high homology with human pyruvate dehydrogenase component (PDC-E2), which can act as an immunological trigger for T cell-mediated tissue destruction.

## Pathogens
- Novosphingobium aromaticivorans
- PDC-E2 like protein

## Classification
- Genome-based classification of infectious diseases > Bacterial infections > Infections caused by alpha proteobacteria

## References
- Kaplan MM. Novosphingobium aromaticivorans: a potential initiator of primary biliary cirrhosis. Am J Gastroenterol 99:2147-9 (2004) doi:10.1111/j.1572-0241.2004.41121.x
